Transport, lysosomal: reactions of human microbiome metabolites

Source: MiMeDB, the Microbial Metabolites Database

Reactions (main precursor => main product):
10-Formyltetrahydrofolate-[Glu](5) => 10-Formyltetrahydrofolate-[Glu](5); type: 5-glutamyl-10fthf transport, lysosomal; found in 1 microbe; source VMH
10-Formyltetrahydrofolic acid => 10-Formyltetrahydrofolic acid; type: 10-formyltetrahydrofolate lysosomal transport via diffusion; found in 1 microbe; source VMH
Pentaglutamyl Folate (Thf) => Pentaglutamyl Folate (Thf); type: 5-glutamyl-thf transport, lysosomal; found in 1 microbe; source VMH
gamma-Aminobutyric acid => gamma-Aminobutyric acid; enzyme: solute carrier family 36 (proton/amino acid symporter), member 1; type: 4-aminobutyrate reversible transport in via proton symport, lysosomal; found in 1 microbe; source VMH
N-Acetylneuraminic acid => N-Acetylneuraminic acid; enzyme: solute carrier family 17 (acidic sugar transporter), member 5; type: n-acetylneuraminate transport into lysososme; source VMH
Adenine => Adenine; enzyme: solute carrier family 29 (equilibrative nucleoside transporter), member 3; type: adenine faciliated transport from lysosome; source VMH
Adenosine => Adenosine; enzyme: solute carrier family 29 (equilibrative nucleoside transporter), member 3; type: adenosine faciliated transport from lysosome; source VMH
L-Alanine => L-Alanine; enzyme: solute carrier family 36 (proton/amino acid symporter), member 1; type: l-alanine reversible transport via proton symport, lysosomal; source VMH
Adenosine triphosphate => ADP; enzyme: ATPase, H+ transporting, lysosomal V0 subunit a1; type: v-type atpase, h+ transporting, lysosomal; source VMH